MNXR190796: CDP-diacylglycerol synthetase (18:1(11Z)/16:0)

Reaction: CTP (MNXM1103718) + 1-(11Z)-octadecenoyl,2-hexadecanoyl-sn-glycerol 3-phosphate (MNXM145696) = diphosphate (MNXM11) + CDP-1-(9Z)-octadecenoyl,2-hexadecanoyl-sn-glycerol (MNXM146537)
Not balanced or not checked.
Compounds:
- CTP (MNXM1103718; chebi:37563), C9H12N3O14P3, charge -4, SMILES NC1=NC(=O)N([C@@H]2O[C@H](COP(=O)([O-])OP(=O)([O-])OP(=O)([O-])[O-])[C@@H](O)[C@H]2O)C=C1
- 1-(11Z)-octadecenoyl,2-hexadecanoyl-sn-glycerol 3-phosphate (MNXM145696; biggM:pa18111Z160)
- diphosphate (MNXM11; chebi:33019), HO7P2, charge -3, SMILES [H]OP(=O)([O-])OP(=O)([O-])[O-]
- CDP-1-(9Z)-octadecenoyl,2-hexadecanoyl-sn-glycerol (MNXM146537; biggM:cdp12dgr18111Z160)

The same reaction in each source database:
- BiGG CDPDAGS18111Z160 (CDP-diacylglycerol synthetase (18:1(11Z)/16:0)): Diphosphate + CDP-1-(9Z)-octadecenoyl,2-hexadecanoyl-sn-glycerol = CTP C9H12N3O14P3 + 3 H+ + 1-(11Z)-octadecenoyl,2-hexadecanoyl-sn-glycerol 3-phosphate
- BiGG CDPDAGS18111Z160h (CDP-diacylglycerol synthetase (18:1(11Z)/16:0), chloroplast): CDP-1-(9Z)-octadecenoyl,2-hexadecanoyl-sn-glycerol + Diphosphate = CTP C9H12N3O14P3 + 2 H+ + 1-(11Z)-octadecenoyl,2-hexadecanoyl-sn-glycerol 3-phosphate
- ModelSEED rxn35157 (CDP-diacylglycerol synthetase (18:1(11Z)/16:0); R_CDPDAGS18111Z160): CTP + 3 H+ + 1-(11Z)-octadecenoyl,2-hexadecanoyl-sn-glycerol 3-phosphate = PPi + CDP-1-(9Z)-octadecenoyl,2-hexadecanoyl-sn-glycerol
- ModelSEED rxn35158 (CDP-diacylglycerol synthetase (18:1(11Z)/16:0), chloroplast; CDP-diacylglycerol synthetase (18:1(11Z)/16:0); R_CDPDAGS18111Z160h): CTP + 2 H+ + 1-(11Z)-octadecenoyl,2-hexadecanoyl-sn-glycerol 3-phosphate = PPi + CDP-1-(9Z)-octadecenoyl,2-hexadecanoyl-sn-glycerol
